(CHRNA7)3:(CHRNB2)2 acetylcholine receptor signaling pathway gated by amyloid beta complex, calcium transport. (Human)
GO-CAM causal activity model. Organism: Homo sapiens.

Steps, upstream to downstream:
1. receptor ligand activity, enabled by amyloid-beta complex (made of APP) [PMID 33239400]
   occurs in: synaptic cleft [PMID 33239400]
   part of: positive regulation of synaptic transmission, cholinergic [PMID 33239400]
   directly positively regulates (+) step 2 (acetylcholine-gated channel complex acetylcholine-gated monoatomic cation-selective channel activity) [PMID 33239400]
2. acetylcholine-gated monoatomic cation-selective channel activity, enabled by acetylcholine-gated channel complex (made of CHRNA7, CHRNB2) [PMID 38161283]
   calcium(2+) (located in synaptic cleft) => calcium(2+) (located in presynapse) [PMID 17132685]
   occurs in: presynaptic membrane (part of cholinergic synapse (part of cholinergic neuron)) [PMID 38161283]
   part of: acetylcholine receptor signaling pathway (part of synaptic transmission, cholinergic) [PMID 38161283]

Gene products: APP, CHRNA7, CHRNB2